Reaction: NADH (MNXM10) + 4-bromodiphenyl ether (MNXM166325) + H(+) (MNXM1) + O2 (MNXM735438) = 4-bromo-2,3-dihydrodiol-diphenyl ether (MNXM164287) + NAD(+) (MNXM8)
Mass and charge balanced.
Compounds:
- NADH (MNXM10; chebi:57945), C21H27N7O14P2, charge -2, SMILES NC(=O)C1=CN([C@@H]2O[C@H](COP(=O)([O-])OP(=O)([O-])OC[C@H]3O[C@@H](N4C=NC5=C4N=CN=C5N)[C@H](O)[C@@H]3O)[C@@H](O)[C@H]2O)C=CC1
- 4-bromodiphenyl ether (MNXM166325; metacycM:CPD-18743), C12H9BrO, charge 0, SMILES BrC1=CC=CC(OC2=CC=CC=C2)=C1
- H(+) (MNXM1; mnx:PROTON), H, charge 1, SMILES [H+]
- O2 (MNXM735438; chebi:15379), O2, charge 0, SMILES O=O
- 4-bromo-2,3-dihydrodiol-diphenyl ether (MNXM164287; metacycM:CPD-18745), C12H11BrO3, charge 0, SMILES O[C@@H]1C(OC2=CC=CC=C2)=CC(Br)=C[C@@H]1O
- NAD(+) (MNXM8; chebi:57540), C21H26N7O14P2, charge -1, SMILES NC(=O)C1=CC=C[N+]([C@@H]2O[C@H](COP(=O)([O-])OP(=O)([O-])OC[C@H]3O[C@@H](N4C=NC5=C4N=CN=C5N)[C@H](O)[C@@H]3O)[C@@H](O)[C@H]2O)=C1

The same reaction in each source database:
- MetaCyc: 4-bromodiphenyl ether + dioxygen + NADH + H+ = 4-bromo-2,3-dihydrodiol-diphenyl ether + NAD+
- ModelSEED: NADH + O2 + H+ + 4-bromodiphenyl ether = NAD + 4-bromo-2,3-dihydrodiol-diphenyl ether

Names: biphenyl 2,3-dioxygenase
EC numbers: 1.14.12.18 (biphenyl 2,3-dioxygenase)
Source identifiers: MetaCyc RXN-17341, ModelSEED rxn40488
MetaNetX MNXR120852
